Quantitative phosphoproteomics reveals ectopic ATP synthase on mesenchymal stem cells to promote tumor progression via ERK/c-Fos pathway activation
Quantitative phosphoproteomics reveals ectopic ATP synthase on mesenchymal stem cells to promote tumor progression via ERK/c-Fos pathway activation. Yi-Wen Chang, et al. Mol Cell Proteomics. 2022 Jun;21(6):100237. PMC9117939, F7

Schematic diagram of the phosphorylation mechanism induced by MSCs in lung cancer. Ectopic ATP synthase expressed on the cell surface of MSCs secretes extracellular ATP into the tumor microenvironment. This extracellular ATP activates P2X7R on lung cancer cells and subsequently induces the phospho-ERK1/2–phospho-c-Fos axis. The MSCs then contribute to lung cancer development via the promotion of tumor proliferation and migration. ERK1/2, extracellular signal–regulated protein kinases 1 and 2; MSC, mesenchymal stem cell.

Text mining of the figure suggests these Homo sapiens genes: MSC, SLC25A37, ATP8A2, MAPK3, MAPK1, FOS
